Automatic matches of the figure's words to Homo sapiens gene names (unchecked): IL1B, JAK2, AKT1, STAT3, VCAM1, ICAM1

Caption: This figure shows three novel intracellular signaling pathways involved in the pathogenesis of IBD. Pathway 1: TNF-α induces adhesion molecule expression in endothelial cells, as well as proinflammatory cytokine (IL-1β, IL-6) production by monocytes, through a sphingosine kinase (SK), sphingosine-1-phosphate (S1P), nuclear factor-kappa B (NF-κB)-dependent pathway. Pathway 2: upon stimulation of cells with proinflammatory cytokines (IFN-γ, TNF-α, and IL-1β), constitutive proteasome subunits are converted to the immunoproteasome subunits β1i (LMP2), β2i (LMP10, MECL-1), and β5i (LMP7) [–]. Functionally, immunoproteasome subunits play a role in NF-κB signaling. Pathway 3: dual activation of NF-κB and STAT3 pathways controls the expression of IL-17. As shown in this figure, crosstalk between these three pathways occurs, thereby promoting intestinal inflammation. Specific components of these pathways such as sphingosine kinase (SK), immunoproteasome subunits (LMP2, LMP7, and LMP10), and interactions between NF-κB/STAT3 represent possible pharmacological targets for IBD. In the figure: LMP is low molecular mass polypeptide (2, 5, or 10); JAK2 is Janus Kinase 2; PI3K is phosphoinositide-3 kinase; AKT1 is Alpha serine/threonine-protein kinase.
Paper: Novel Pharmacological Approaches for Inflammatory Bowel Disease: Targeting Key Intracellular Pathways and the IL-23/IL-17 Axis . Leo R. Fitzpatrick. Int J Inflam. 2012;2012:389404. PMC3312283, Figure 2
Pathway figure: This figure shows three novel intracellular signaling pathways involved in the pathogenesis of IBD
